triacylglycerol degradation

Organisms with evidence: Arabidopsis thaliana col, Saccharomyces cerevisiae
Source: MetaCyc

Reactions in order:
1. a triacyl-sn-glycerol + H2O => a 1,2-diacyl-sn-glycerol + a fatty acid + H+ (EC 3.1.1.34, 3.1.1.3; TRIACYLGLYCEROL-LIPASE-RXN)
   enzyme: triacylglycerol lipase [Homo sapiens], encoded by PNLIP (P16233); located in extracellular space
   enzyme: triacylglycerol lipase [Saccharomyces cerevisiae], encoded by TGL5 (YOR081C); inhibited by Zn2+, Cu2+
   enzyme: triacylglycerol lipase [Saccharomyces cerevisiae], encoded by TGL4 (YKR089C), TGL3 (YMR313C); inhibited by cerulenin
   enzyme: triacylglycerol lipase [Arabidopsis thaliana], encoded by SDP1 (At5g04040); inhibited by diisopropyl fluorophosphate, paraoxon; located in storage vacuole
   enzyme: hormone-sensitive lipase [Homo sapiens], encoded by LIPE (Q05469)
   enzyme: TGL1 [Saccharomyces cerevisiae], encoded by TGL1 (YKL140W)
2. a 1,2-diacyl-sn-glycerol + H2O => a 2-acylglycerol + a fatty acid + H+ (EC 3.1.1.116, 3.1.1.79, 3.1.1.34; RXN-1602)
   enzyme: hormone-sensitive lipase [Homo sapiens], encoded by LIPE (Q05469)
   enzyme: diacylglycerol sn-1 acylhydrolase [Homo sapiens], encoded by DAGLA (Q9Y4D2); activated by Ca2+, glutathione; inhibited by Hg2+, p-hydroxymercuribenzoate; located in plasma membrane (sensu Animalia), flagellum
   enzyme: diacylglycerol lipase [Saccharomyces cerevisiae], encoded by TGL3 (YMR313C)
   enzyme: diacylglycerol sn-1 acylhydrolase [Homo sapiens], encoded by DAGLB (Q8NCG7); activated by Ca2+, glutathione; inhibited by Hg2+; located in plasma membrane (sensu Animalia), nucleus
3. a 2-acylglycerol + H2O => glycerol + a fatty acid + H+ (EC 3.1.1.23, 3.1.1.79; RXN-7952)
   enzyme: hormone-sensitive lipase [Homo sapiens], encoded by LIPE (Q05469)
   enzyme: 2-monoacylglycerol acylhydrolase [Arabidopsis thaliana], encoded by DSEL (At4g18550); located in cytosol

Genes (10): PNLIP, TGL5, TGL4, SDP1, TGL3, LIPE, TGL1, DAGLA, DAGLB, DSEL

Identifier: LIPAS-PWY
Synonyms: triacylglyceride degradation; triacylglycerol hydrolysis; lipolysis
Pathway class: Fatty Acid and Lipid Degradation
Linked pathways: a 1-monoglyceride -> monoacylglycerol metabolism (yeast); a triglyceride -> diacylglycerol and triacylglycerol biosynthesis
Expected taxonomic range: Eukaryota; Bacteria; Archaea
Key reactions: triacylglycerol lipase
References: PMID 16135509, 10515935, 16916618, 16473965, 20554061, 22345606, 16267052, 20016004, 20332534

Summary:
Triacylglycerol (TAG) degradation is critical to many plants for which lipids rather than carbohydrates are the major seed storage reserves. The breakdown of the seed storage lipid provides carbon skeletons and energy that can drive postgerminative plant growth before the plant root system and photosynthetic capacity are fully established.

TAG degradation occurs in the seed oil body where TAG is deposited and stored. The liberated free fatty acids are transported to glyoxysomes where they are converted to acetyl-CoAs via the beta oxidation pathway ( fatty acid β-oxidation II (peroxisome)). The acetyl-CoAs are eventually converted to carbohydrates via glyoxylate cycle ( superpathway of glyoxylate cycle and fatty acid degradation). It is generally thought that the hydrolytic attack of TAG primarily occurs at the sn-1 or sn-3 positions but not the sn-2 position. Sn-2 monoacylglycerols are naturally racemized to sn-1 monoacylglycerols to be completely hydrolyzed by monoacylglycerol lipases (pg255 in [Dey97a]).

Despite the importance of the pathway for plants, there is still not much known about the plant enzymes and genes of the pathway, especially di- and mono-acylglycerol lipases. To date, only an Arabidopsis triacylglycerol lipase has been biochemically and genetically proven to play a role in the breakdown of seed storage TAG during seed germination.

In Saccharomyces cerevisiae the degradation of TAG and phospholipids is taking place in the lipid droplets [PMID 16916618, 22345606] where all the tri- to monoacylglycerol lipases of yeast have been shown to be located and enzymatically active [PMID 10515935, 16135509]. The major TAG lipase TGL3p also exhibited DAG lipase activity in vitro [PMID 16267052]. The other TAG lipase of importance in yeast, i.e. TGL4 has even been demonstrated to represent a multi-functional enzyme which also acts as steryl ester hydrolase, sn-1 and sn-2 phospholipase A2 and acyl-CoA dependent lysophospholipid acyltransferase [PMID 20332534]. In addition, the TAG lipase TGL5 has been found to be bifunctional and furthermore catalyzes the acylation of lysophosphilipids [PMID 20016004] indicating that TAG lipase enzymes of yeast are likewise involved in catabolic and anabolic pathways of fatty acid metabolism. The in vivo and in vitro activity of the only monoacylglycerol lipase (MGL) in yeast encoded by YJU3 has been demonstrated in Δyju3 mutants which showed no MGL activity but could be rescued by murine monoacylglycerol lipase (mMGL). Moreover, heterologous expressed and purified YJU3 enzyme efficiently hydrolyzed both 1-oleoyl-sn-glycerol and 2-oleoylglycerol to yield glycerol and oleate [PMID 20554061].
